MET oncogene and its signaling pathway
MET genetic lesions in non-small-cell lung cancer: pharmacological and clinical implications. Michele Zorzetto, et al. Transl Lung Cancer Res. 2012 Sep;1(3):194-207. PMC4367558, F1

The MET oncogene and its signaling pathway. Panel A. schematic structure of the MET receptor; Panel B. MET activation signalling cascade. Details are discussed in the text

Possible Homo sapiens genes, matched automatically to the figure's text: HRAS, STAT5A, STAT5B, PLCG2, GAB1, STAT1, TRIT1, PLCG1, TYR, STAT4, KRAS, NRAS, PIK3CA, STAT3, STAT6, PTPN11, STAT2
